2-cyclohexene-1-carboxylic acid, 1-hydroxy-6-oxo-, (2-hydroxyphenyl)methyl ester (cpd23767) in ModelSEED biochemistry

formula C14H14O5, charge 0, mass 262.0; SMILES O=C1CCC=CC1(O)C(=O)OCc1ccccc1O; InChIKey WYYMYYOXCOEMCU-UHFFFAOYSA-N

Synonyms: (2-hydroxyphenyl)methyl 1-hydroxy-6-oxocyclohex-2-ene-1-carboxylate; acylsaligenin; salicyl-6-hydroxy-2-cyclohexene-on-oyl; salicyl-HCH

MetaCyc CPD-13174

Formed in:
- O2 + benzyl-6-hydroxy-2-cyclohexene-on-oyl + Donor-H2 <=> H2O + Acceptor + 2-cyclohexene-1-carboxylic acid, 1-hydroxy-6-oxo-, (2-hydroxyphenyl)methyl ester (rxn22710)
Consumed in:
- 2-cyclohexene-1-carboxylic acid, 1-hydroxy-6-oxo-, (2-hydroxyphenyl)methyl ester + Glucose => H2O + beta-D-glucopyranoside, 2-[[[(1-hydroxy-6-oxo-2-cyclohexen-1-yl)carbonyl]oxy]methyl]phenyl (rxn22709)
- H2O + 2-cyclohexene-1-carboxylic acid, 1-hydroxy-6-oxo-, (2-hydroxyphenyl)methyl ester => H+ + Saligenin + 6-hydroxy-2-cyclohexen-one-carboxylate (rxn22711, EC 3.1.1.1)
- beta-D-Glucose + 2-cyclohexene-1-carboxylic acid, 1-hydroxy-6-oxo-, (2-hydroxyphenyl)methyl ester => H2O + beta-D-glucopyranoside, 2-[[[(1-hydroxy-6-oxo-2-cyclohexen-1-yl)carbonyl]oxy]methyl]phenyl (rxn37150)
- UDP-glucose + 2-cyclohexene-1-carboxylic acid, 1-hydroxy-6-oxo-, (2-hydroxyphenyl)methyl ester => UDP + H+ + beta-D-glucopyranoside, 2-[[[(1-hydroxy-6-oxo-2-cyclohexen-1-yl)carbonyl]oxy]methyl]phenyl (rxn59748)